Igfbp2: innate immunity interactions
Curated in InnateDB. Organism: Mus musculus.

- Ppara interacts with Igfbp2 (physical association; Ppara dna, Igfbp2 dna). chromatin immunoprecipitation assay, liver, PMID 25695641